Organism: Aliivibrio fischeri (strain ATCC 700601 / ES114) (Vibrio fischeri)

Sub-pathway: L-leucine from 3-methyl-2-oxobutanoate
Step 1 of 4: 2-isopropylmalate synthase, gene leuA (VF_0295), UniProt Q5E856, EC 2.3.3.13
  3-methyl-2-oxobutanoate + acetyl-CoA + H2O = (2S)-2-isopropylmalate + CoA + H(+) [RHEA:21524]
  Cofactors: Mn(2+)
  Location: Cytoplasm
  Function: Catalyzes the condensation of the acetyl group of acetyl-CoA with 3-methyl-2-oxobutanoate (2-ketoisovalerate) to form 3-carboxy-3-hydroxy-4-methylpentanoate (2-isopropylmalate).
  Evidence for the pathway: by sequence model
Step 2 of 4: 3-isopropylmalate dehydratase large subunit, gene leuC (VF_0293), UniProt Q5E858, EC 4.2.1.33
  (2R,3S)-3-isopropylmalate = (2S)-2-isopropylmalate [RHEA:32287]
  Cofactors: [4Fe-4S] cluster
  Evidence for the pathway: by sequence model
Step 2 of 4: 3-isopropylmalate dehydratase small subunit, gene leuD (VF_0292), UniProt Q5E859, EC 4.2.1.33
  (2R,3S)-3-isopropylmalate = (2S)-2-isopropylmalate [RHEA:32287]
  Function: Catalyzes the isomerization between 2-isopropylmalate and 3-isopropylmalate, via the formation of 2-isopropylmaleate.
  Evidence for the pathway: by sequence model
Step 3 of 4: 3-isopropylmalate dehydrogenase, gene leuB (VF_0294), UniProt Q5E857, EC 1.1.1.85
  (2R,3S)-3-isopropylmalate + NAD(+) = 4-methyl-2-oxopentanoate + CO2 + NADH [RHEA:32271]
  Cofactors: Mg(2+), Mn(2+)
  Location: Cytoplasm
  Function: Catalyzes the oxidation of 3-carboxy-2-hydroxy-4-methylpentanoate (3-isopropylmalate) to 3-carboxy-4-methyl-2-oxopentanoate. The product decarboxylates to 4-methyl-2 oxopentanoate.
  Evidence for the pathway: by sequence model

Pathway: L-leucine biosynthesis (amino-acid biosynthesis) in Aliivibrio fischeri (strain ATCC 700601 / ES114) (Vibrio fischeri).
